Integration of the proposed pathways by which the NTPDase5/mt-PCPH acts on the neoplastic progression
NTPDase5/PCPH as a New Target in Highly Aggressive Tumors: A Systematic Review. Paula Andreghetto Bracco, et al. Biomed Res Int. 2014;2014:123010. PMC4090452, F2

Integration of the proposed pathways by which the NTPDase5/mt-PCPH acts on the neoplastic progression. Due to the lack of information about the role of these proteins in cancer development and progression, this scheme presents all data published so far, not taking into consideration in which cell the proposed mechanisms were studied although it is possible that some of the contradictions presented may be a direct consequence of this fact. The figure demonstrates how the loss of the tumor suppressor PTEN possibly causes an increase in NTPDase5 expression and an overactive PI3K/AKT pathway. AKT and mTOR regulate cell growth and survival, such as Bcl-2 gene leading to an increase in apoptotic resistance. Furthermore it is also suggested that the NTPDase5 interacts with PKCδ, upregulating its levels and inducing cancer cell invasiveness. pP53, pPKCα, and pBcl-2 are the phosphorylated forms of the respective proteins and correspond to the phosphorylation of p53 at Ser18, pPKC at Trh638, and Bcl-2 at Ser70.

Possible Homo sapiens genes, matched automatically to the figure's text: PTEN, MTOR, PBC2
